Aplotaxene
KEGG compound C17535

Properties
  Formula: C17H28
  Exact mass: 232.2191
  Mol weight: 232.40

Cross-references
  CAS: 10482-53-8
  PubChem: 96023880
  ChEBI: 81167
  KNApSAcK: C00048320
  NIKKAJI: J14.575K
